PPP2CA (Serine/threonine-protein phosphatase 2A catalytic subunit alpha isoform, PPP2CA, UniProt P67775)

Organism: Homo sapiens
EC: 3.1.3.16

Function
PP2A is the major phosphatase for microtubule-associated proteins (MAPs). PP2A can modulate the activity of phosphorylase B kinase casein kinase 2, mitogen-stimulated S6 kinase, and MAP-2 kinase. Cooperates with SGOL2 to protect centromeric cohesin from separase-mediated cleavage in oocytes specifically during meiosis I (By similarity). Can dephosphorylate SV40 large T antigen and p53/TP53. Activates RAF1 by dephosphorylating it at 'Ser-259'.

Reactions it takes part in
Serine/threonine-protein kinase mTOR => PPP2CA
PPP2CA => Ribosomal protein S6 kinase beta-1
PPP2CA => [Eukaryotic translation initiation factor 4E:EIF4G complex:EIF4A1+EIF4A2]
PPP2CA + EIF4EBP1+EIF4E + MAP kinase-interacting serine/threonine-protein kinase 1 (MKNK1) => [Eukaryotic translation initiation factor 4E:EIF4G complex:EIF4A1+EIF4A2]
Segment polarity protein dishevelled homolog DVL-1 + Phosphate (DVL1+P) => PPP2CA
PPP2CA + [AXIN1+phosphate:APC+phosphate:CTNNB1+phosphate] => AXIN1+phosphate + CTNNB1+phosphate
3-phosphoinositide-dependent protein kinase 1 + p + RAC-alpha serine/threonine-protein kinase with phosphorylation  <=> AKT1_phosphate-phosphate complex + PPP2CA
3-phosphoinositide-dependent protein kinase 1 + p + RAC-alpha serine/threonine-protein kinase <=> AKT1_phosphate-phosphate complex + PPP2CA